MNXR109599: benzoylacetate:CoA ligase (AMP-forming)

Reaction: diphosphate + AMP + benzoylacetyl-CoA = 4 H(+) + 3-oxo-3-phenylpropanoate + ATP + CoA
Mass and charge balanced.
Compounds:
- diphosphate (MNXM11; chebi:33019), HO7P2, charge -3, SMILES [H]OP(=O)([O-])OP(=O)([O-])[O-]
- AMP (MNXM728294; chebi:456215), C10H12N5O7P, charge -2, SMILES NC1=NC=NC2=C1N=CN2[C@@H]1O[C@H](COP(=O)([O-])[O-])[C@@H](O)[C@H]1O
- benzoylacetyl-CoA (MNXM735308; chebi:27388), C30H42N7O18P3S, charge 0, SMILES CC(C)(COP(=O)(O)OP(=O)(O)OC[C@H]1O[C@@H](N2C=NC3=C2N=CN=C3N)[C@H](O)[C@@H]1OP(=O)(O)O)[C@@H](O)C(=O)NCCC(=O)NCCSC(=O)CC(=O)C1=CC=CC=C1
- H(+) (MNXM1; mnx:PROTON), H, charge 1, SMILES [H+]
- 3-oxo-3-phenylpropanoate (MNXM3171; chebi:22731), C9H7O3, charge -1, SMILES O=C([O-])CC(=O)C1=CC=CC=C1
- ATP (MNXM3; chebi:30616), C10H12N5O13P3, charge -4, SMILES NC1=NC=NC2=C1N=CN2[C@@H]1O[C@H](COP(=O)([O-])OP(=O)([O-])OP(=O)([O-])[O-])[C@@H](O)[C@H]1O
- CoA (MNXM727276; chebi:57287), C21H32N7O16P3S, charge -4, SMILES CC(C)(COP(=O)([O-])OP(=O)([O-])OC[C@H]1O[C@@H](N2C=NC3=C2N=CN=C3N)[C@H](O)[C@@H]1OP(=O)([O-])[O-])[C@@H](O)C(=O)NCCC(=O)NCCS
EC numbers: 6.2.1.-

The same reaction in each source database:
- KEGG R05452 (benzoylacetate:CoA ligase (AMP-forming)): 3-Oxo-3-phenylpropanoate + CoA + ATP <=> Diphosphate + Benzoylacetyl-CoA + AMP
- MetaCyc RXN-1304: 3-oxo-3-phenylpropanoate + coenzyme A + ATP => 3-oxo-3-phenylpropanoyl-CoA + AMP + diphosphate
- ModelSEED rxn03752 (benzoyl acetate: CoA ligase; R05452): ATP + CoA + Benzoyl acetate = PPi + AMP + H+ + Benzoyl acetyl-CoA
